lysine decarboxylase
EC 4.1.1.18
Class: Lyases > Carbon-carbon lyases > Carboxy-lyases
Systematic name: L-lysine carboxy-lyase (cadaverine-forming)
Also called: L-lysine carboxy-lyase

[Reaction]
  L-lysine = cadaverine + CO2

[Reactions in KEGG]
  L-Lysine <=> Cadaverine + CO2 (R00462)

[Substrates]
  L-lysine

[Products]
  cadaverine; CO2

[Pathways]
  Lysine degradation (map00310)
  Tropane, piperidine and pyridine alkaloid biosynthesis (map00960)
  Metabolic pathways (map01100)
  Biosynthesis of secondary metabolites (map01110)
  Microbial metabolism in diverse environments (map01120)

[Comment]
  A pyridoxal-phosphate protein. Also acts on 5-hydroxy-L-lysine.

[Orthologs]
  lysine decarboxylase (ldcC, cadA, K01582): E. coli ldcC, cadA
  lysine decarboxylase (desA, bibA, K28682)

[History]
  EC 4.1.1.18 created 1961

[References]
  Gale EF and Epps HM. Studies on bacterial amino-acid decarboxylases: 1. l(+)-lysine decarboxylase. Biochem J 38:232-42 (1944) PMID:16747785
  Soda K and Moriguchi M. Crystalline lysine decarboxylase. Biochem Biophys Res Commun 34:34-9 (1969) PMID:5762458
